MNXR182715: TrnRxn_cpd30636

Reaction: iron (III) citrate [side 1] = iron (III) citrate [side 2]
Mass and charge balanced. Transport between compartments.
Compounds:
- iron (III) citrate (MNXM527462; seedM:cpd30636)

The same reaction in each source database:
- ModelSEED rxn39107 (TrnRxn_cpd30636): iron (III) citrate [inside] = iron (III) citrate [outside]
